Organism: Mus musculus
Source: iPTMnet
Note: the organism is that of the substrates

Substrates (acetylation sites) (1):
- Cebpb (CCAAT/enhancer binding protein beta): K101 (UniProt); K102 (UniProt); K98 (UniProt); PMID 17301242

Enzyme: KAT2A
